Class: enzyme

Ligands:
1. compound 1 [PMID: 26055709] (inhibitor, inhibition; pIC50 9.1; human; PMID 26055709)
2. compound 3 [PMID: 26055709] (inhibitor, inhibition; pIC50 7.7; human; PMID 26055709)
3. compound 3 [PMID: 26055709] (inhibitor, inhibition; pKi 7.8; human; PMID 26055709)

Target: phosphodiesterase 12
Family: Phosphodiesterases (other)
Genes: human PDE12; mouse Pde12; rat Pde12